Equation: (2-aminoethyl)phosphonate + CTP = CMP-(2-aminoethyl)phosphonate + diphosphate
Left side:
- (2-aminoethyl)phosphonate [(2-aminoethyl)phosphonic acid zwitterion]: CHEBI:57418; formula C2H8NO3P, charge 0; SMILES [NH3+]CCP(=O)([O-])O
- CTP [CTP(4−)]: CHEBI:37563; formula C9H12N3O14P3, charge -4; SMILES Nc1ccn([C@@H]2O[C@H](COP(=O)([O-])OP(=O)([O-])OP(=O)([O-])[O-])[C@@H](O)[C@H]2O)c(=O)n1
Right side:
- CMP-(2-aminoethyl)phosphonate [CMP-(2-aminoethyl)phosphonate(1−)]: CHEBI:147307; formula C11H19N4O10P2, charge -1; SMILES Nc1ccn([C@@H]2O[C@H](COP(=O)([O-])OP(=O)([O-])CC[NH3+])[C@@H](O)[C@H]2O)c(=O)n1
- diphosphate [diphosphate(3−)]: CHEBI:33019; formula HO7P2, charge -3; SMILES O=P([O-])([O-])OP(=O)([O-])O
Reaction SMILES (left to right): [NH3+]CCP(=O)([O-])O.NC1=NC(=O)N([C@@H]2O[C@H](COP(=O)([O-])OP(=O)([O-])OP(=O)([O-])[O-])[C@@H](O)[C@H]2O)C=C1>>NC1=NC(=O)N([C@@H]2O[C@H](COP(=O)([O-])OP(=O)([O-])CC[NH3+])[C@@H](O)[C@H]2O)C=C1.O=P([O-])([O-])OP(=O)([O-])O
Status: approved, chemically balanced.

Enzymes curated in Swiss-Prot (2 proteins, 2 organisms):
- Lancefieldella rimae (strain ATCC 49626 / DSM 7090 / CCUG 31168 / NBRC 15546 / VPI D140H-11A) (Atopobium rimae): pntC (B9CM12; physiological direction left-to-right; experimental; PMID:31420548)
- Treponema denticola (strain ATCC 35405 / DSM 14222 / CIP 103919 / JCM 8153 / KCTC 15104): pntC (Q73MU2; physiological direction left-to-right; experimental; PMID:31420548)

Literature: PMID:31420548

Enzyme classification: EC 2.7.7.107, (2-aminoethyl)phosphonate cytidylyltransferase
Cross-references: MetaCyc RXN-21313; KEGG R04247
Rhea entry RHEA:63448.
